MNXR199610: reaction in the MetaNetX namespace

Reaction: UDP (MNXM1102128) + a monoglucosylcaldarchaetidylinositol (MNXM1562998) + H(+) (MNXM1) = UDP-alpha-D-glucose (MNXM1364019) + a caldarchaetidylinositol (MNXM1562786)
Mass and charge balanced.
Compounds:
- UDP (MNXM1102128; chebi:58223), C9H11N2O12P2, charge -3, SMILES O=C1C=CN([C@@H]2O[C@H](COP(=O)([O-])OP(=O)([O-])[O-])[C@@H](O)[C@H]2O)C(=O)N1
- a monoglucosylcaldarchaetidylinositol (MNXM1562998; metacycM:Monoglucosyl-Caldarchaetidylinositols), C18H32O19P*2, charge -1, SMILES O=P([O-])(OC[C@@H]1CO[*]O[C@H](CO[C@@H]2O[C@H](CO)[C@@H](O)[C@H](O)[C@H]2O)CO[*]O1)O[C@@H]1[C@H](O)[C@H](O)[C@@H](O)[C@H](O)[C@H]1O
- H(+) (MNXM1; mnx:PROTON), H, charge 1, SMILES [H+]
- UDP-alpha-D-glucose (MNXM1364019; chebi:58885), C15H22N2O17P2, charge -2, SMILES O=C1C=CN([C@@H]2O[C@H](COP(=O)([O-])OP(=O)([O-])O[C@H]3O[C@H](CO)[C@@H](O)[C@H](O)[C@H]3O)[C@@H](O)[C@H]2O)C(=O)N1
- a caldarchaetidylinositol (MNXM1562786; metacycM:Caldarchaetidylinositol), C12H22O14P*2, charge -1, SMILES O=P([O-])(OC[C@@H]1CO[*]O[C@H](CO)CO[*]O1)O[C@@H]1[C@H](O)[C@H](O)[C@@H](O)[C@H](O)[C@H]1O
EC numbers: 2.4.1

The same reaction in each source database:
- MetaCyc RXN-22875: a caldarchaetidylinositol + UDP-alpha-D-glucose => a monoglucosylcaldarchaetidylinositol + UDP + H+
